Reaction: (6R)-6-beta-Hydroxy-1,4,5,6-tetrahydronicotinamide-adenine dinucleotide 2'-phosphate <-> (6S)-6-beta-Hydroxy-1,4,5,6-tetrahydronicotinamide-adenine dinucleotide 2'-phosphate (SABIO-RK)

Mus musculus: NAD(P)H-hydrate epimerase (EC 5.1.99.6), Naxe (Q8K4Z3). Source: Extremely conserved ATP- or ADP-dependent enzymatic system for nicotinamide nucleotide repair (PMID 21994945).
  (6R)-6-beta-Hydroxy-1,4,5,6-tetrahydronicotinamide-adenine dinucleotide 2'-phosphate => (6S)-6-beta-Hydroxy-1,4,5,6-tetrahydronicotinamide-adenine dinucleotide 2'-phosphate; cofactor K+
  values for mutant AIBP (lacking mitochondrail propeptide), N-terminal His-tag, pH 8.0, 30.0 °C: Km((6R)-6-beta-Hydroxy-1,4,5,6-tetrahydronicotinamide-adenine dinucleotide 2'-phosphate) 3.3e-07 M, kcat/Km((6R)-6-beta-Hydroxy-1,4,5,6-tetrahydronicotinamide-adenine dinucleotide 2'-phosphate) 1.827e+06 M^-1 s^-1